Pathway: peptidyl-diphthamide biosynthesis
Organism: Aspergillus nidulans (strain FGSC A4 / ATCC 38163 / CBS 112.46 / NRRL 194 / M139) (Emericella nidulans)

Class: Protein modification

Member: NADH-cytochrome b5 reductase 1, gene cbr1, UniProt Q5AZB4, EC 1.6.2.2
  2 Fe(III)-[cytochrome b5] + NADH = 2 Fe(II)-[cytochrome b5] + NAD(+) + H(+) [RHEA:46680]
  2 Fe(3+)-[Dph3] + NADH => 2 Fe(2+)-[Dph3] + NAD(+) + H(+) [RHEA:71231]
  Cofactors: FAD
  Location: Mitochondrion outer membrane; Single-pass membrane protein
  Function: NADH-dependent reductase for dph3 and cytochrome b5. Required for the first step of diphthamide biosynthesis, a post-translational modification of histidine which occurs in elongation factor 2. Dph1 and dph2 transfer a 3-amino-3-carboxypropyl (ACP) group from S-adenosyl-L-methionine (SAM) to a histidine residue, the reaction is assisted by a reduction system comprising dph3 and a NADH-dependent reductase, predominantly cbr1. By reducing dph3, also involved in the formation of the tRNA wobble base modification mcm5s 2U (5-methoxycarbonylmethyl-2-thiouridine), mediated by the elongator complex. The cytochrome b5/NADH cytochrome b5 reductase electron transfer system supports the catalytic activity of several sterol biosynthetic enzymes.
  Evidence for the pathway: by similarity
Member: 2-(3-amino-3-carboxypropyl)histidine synthase subunit 1, gene dph1, UniProt Q5AZJ7, EC 2.5.1.108
  L-histidyl-[translation elongation factor 2] + S-adenosyl-L-methionine = 2-[(3S)-amino-3-carboxypropyl]-L-histidyl-[translation elongation factor 2] + S-methyl-5'-thioadenosine + H(+) [RHEA:36783]
  Cofactors: [4Fe-4S] cluster
  Location: Cytoplasm
Member: 2-(3-amino-3-carboxypropyl)histidine synthase subunit 2, gene dph2, UniProt Q5B2Q1
  Cofactors: [4Fe-4S] cluster
  Location: Cytoplasm
  Function: Required for the first step of diphthamide biosynthesis, a post-translational modification of histidine which occurs in elongation factor 2. Dph1 and dph2 transfer a 3-amino-3-carboxypropyl (ACP) group from S-adenosyl-L-methionine (SAM) to a histidine residue, the reaction is assisted by a reduction system comprising dph3 and a NADH-dependent reductase, predominantly cbr1 (By similarity). Facilitates the reduction of the catalytic iron-sulfur cluster found in the dph1 subunit (By similarity).
  Evidence for the pathway: by similarity
Member: Diphthamide biosynthesis protein 3, gene dph3, UniProt P0C0V4
  [3Fe-4S](1+)-[protein] + Fe(2+)-[Dph3] = [3Fe-4S](0)-[protein] + Fe(3+)-[Dph3] [RHEA:71235]
  2 [3Fe-4S](0)-[protein] + 2 Fe(2+)-[Dph3] + NADH = 2 [4Fe-4S](1+)-[protein] + 2 [Dph3] + NAD(+) + H(+) [RHEA:71239]
  Cofactors: Fe(2+)
  Location: Cytoplasm. Nucleus
  Function: Required for the first step of diphthamide biosynthesis, a post-translational modification of histidine which occurs in elongation factor 2. Dph1 and dph2 transfer a 3-amino-3-carboxypropyl (ACP) group from S-adenosyl-L-methionine (SAM) to a histidine residue, the reaction is assisted by a reduction system comprising dph3 and a NADH-dependent reductase, predominantly cbr1. Acts as an electron donor to reduce the Fe-S cluster in dph1-dph2 keeping the [4Fe-4S] clusters in the active and reduced state. Restores iron to dph1-dph2 iron-sulfur clusters which have degraded from [4Fe-4S] to [3Fe-4S] by donating an iron atom to reform [4Fe-4S] clusters, in a manner dependent on the presence of elongation factor 2 and SAM. Associates with the elongator complex and is required for tRNA Wobble base modifications mediated by the elongator complex. The elongator complex is required for multiple tRNA modifications, including mcm5U (5-methoxycarbonylmethyl uridine), mcm5s 2U (5-methoxycarbonylmethyl-2-thiouridine), and ncm5U (5-carbamoylmethyl uridine).
  Evidence for the pathway: by similarity
Member: Diphthamide biosynthesis protein 4, gene dph4, UniProt P0C0V5
  Location: Cytoplasm. Nucleus
  Function: Required for the first step of diphthamide biosynthesis, the transfer of 3-amino-3-carboxypropyl from S-adenosyl-L-methionine to a histidine residue. Diphthamide is a post-translational modification of histidine which occurs in elongation factor 2 (By similarity).
Member: Diphthine methyl ester synthase, gene dph5, UniProt Q5BFG0, EC 2.1.1.314
  2-[(3S)-amino-3-carboxypropyl]-L-histidyl-[translation elongation factor 2] + 4 S-adenosyl-L-methionine = diphthine methyl ester-[translation elongation factor 2] + 4 S-adenosyl-L-homocysteine + 3 H(+) [RHEA:42652]
  Location: Cytoplasm
  Function: S-adenosyl-L-methionine-dependent methyltransferase that catalyzes four methylations of the modified target histidine residue in translation elongation factor 2 (EF-2), to form an intermediate called diphthine methyl ester. The four successive methylation reactions represent the second step of diphthamide biosynthesis.
